Curated chemical-gene interactions, Comparative Toxicogenomics Database
Organism: Rattus norvegicus

Interactions in context:
- the compound results in increased expression of and results in increased activity of CYP2E1 protein (PMID 22080754)
- the compound results in increased expression of and results in increased activity of CYP3A2 protein (PMID 22080754)

Compound: transfluthrin (MeSH C560613)
